TLR3 signaling pathway
Toll-like receptor 3: a double-edged sword. Marvin L Hsieh, et al. Biomark Res. 2025;13(NA). PMC11849352, F1

TLR3 signaling pathway. Binding of dsRNA to endosomal TLR3 activates TICAM-1 complex, which induces downstream upregulation of transcription factors in the nucleus. Activation of AP-1, IRF-3, and NF-κB promotes production of type I IFNs and inflammatory cytokines. Created by BioRenderAbbreviations: AP1 = Activator protein 1; dsRNA = double-stranded ribonucleic acid; IRF-3 = Interferon regulatory factor 3; NF-κB = Nuclear factor kappa B; Poly I: C = Polyinosinic: polycytidylic acid; Poly ICLC = Polyinosinic-Polycytidylic Acid Stabilized with Polylysine and Carboxymethylcellulose; RIP1 = Receptor interacting protein 1; TICAM-1 = Toll/interleukin-1 receptor domain-containing adapter molecule-1; TLR3 = Toll-like receptor 3; TRAF3 = Tumor necrosis factor receptor-associated factor 3; TRAF6 = Tumor necrosis factor receptor-associated factor 6

Possible Homo sapiens genes, matched automatically to the figure's text: TLR3, TRAF6, TRAF3, IRF3
